Experimental Subsystems (pathway) (part 1 of 2)

ModelSEED model template for fungi. Each reaction is followed by the functional roles that bring it into a model.

H2O + PPi => 2 Phosphate + H+ (rxn00001; conditional)
  requires: Inorganic pyrophospatase PpaX OR Manganese-dependent inorganic pyrophosphatase (EC 3.6.1.1) OR Inorganic pyrophosphatase (EC 3.6.1.1)
NADPH + O2 + 2 N-(omega)-Hydroxyarginine <=> NADP + 5 H+ + 2 Citrulline + 2 NO (rxn00082; conditional)
  requires: Nitric oxide synthase oxygenase (EC 1.-.-.-)
D-glucose-6-phosphate <=> D-fructose-6-phosphate (rxn00558; conditional)
  requires: Glucose-6-phosphate isomerase (EC 5.3.1.9) OR Glucose-6-phosphate isomerase, archaeal II (EC 5.3.1.9)
ATP + Sedoheptulose7-phosphate => ADP + H+ + Sedoheptulose 1,7-bisphosphate (rxn01343; conditional)
  requires: 6-phosphofructokinase (EC 2.7.1.11)
Succinylbenzoyl-CoA => CoA + 1-4-Dihydroxy-2-naphthoate (rxn02898; conditional)
  requires: Naphthoate synthase (EC 4.1.3.36)
H+ + 1-4-Dihydroxy-2-naphthoate + Farnesylfarnesylgeraniol => CO2 + PPi + 2-Demethylmenaquinol 8 (rxn08333; conditional)
  requires: 1,4-dihydroxy-2-naphthoate octaprenyltransferase (EC 2.5.1.74)
Fumarate + 2-Demethylmenaquinol 8 <=> Succinate + 2-Demethylmenaquinone 8 (rxn08528; conditional)
  requires: Succinate dehydrogenase flavoprotein subunit (EC 1.3.99.1) OR (Fumarate reductase flavoprotein subunit (EC 1.3.99.1) AND Fumarate reductase subunit D AND Succinate dehydrogenase hydrophobic membrane anchor protein AND Succinate dehydrogenase cytochrome b558 subunit AND Succinate dehydrogenase cytochrome b-556 subunit AND Fumarate reductase subunit C) OR (Succinate dehydrogenase flavoprotein subunit (EC 1.3.99.1) AND Succinate dehydrogenase iron-sulfur protein (EC 1.3.99.1))
4a-Hydroxytetrahydrobiopterin <=> H2O + Dihydrobiopterin (rxn03236; conditional)
  requires: Pterin-4-alpha-carbinolamine dehydratase (EC 4.2.1.96)
NAD + Homoisocitrate <=> NADH + H+ + Oxaloglutarate (rxn03324; conditional)
  requires: Homoisocitrate dehydrogenase (EC 1.1.1.87) OR homoisocitrate dehydrogenase (EC 1.1.1.87)
H+ + Oxaloglutarate => CO2 + 2-Oxoadipate (rxn01420; conditional)
  requires: Homoisocitrate dehydrogenase (EC 1.1.1.87) OR homoisocitrate dehydrogenase (EC 1.1.1.87)
L-2-Aminoadipate => N2-Acetyl-L-aminoadipate (rxn04656; conditional)
  requires: Lysine biosynthesis protein LysX
ATP + N2-Acetyl-L-aminoadipate <=> ADP + N2-Acetyl-L-aminoadipyl-delta-phosphate (rxn04657; conditional)
  requires: Acetylaminoadipate kinase (EC 2.7.2.-)
NADPH + H+ + N2-Acetyl-L-aminoadipyl-delta-phosphate => NADP + Phosphate + N2-Acetyl-L-aminoadipate semialdehyde (rxn04658; conditional)
  requires: N-acetyl-gamma-aminoadipyl-phosphate reductase (EC 1.2.1.-)
L-Glutamate + N2-Acetyl-L-aminoadipate semialdehyde <=> 2-Oxoglutarate + N2-Acetyl-L-lysine (rxn04659; conditional)
  requires: N-acetyl-lysine aminotransferase (EC 2.6.1.-)
H2O + N2-Acetyl-L-lysine <=> Acetate + L-Lysine (rxn04660; conditional)
  requires: N-acetyl-lysine deacetylase (EC 3.5.1.-)
L-Lysine [inside] + H+ [outside] <=> L-Lysine [outside] + H+ [inside] (rxn05305; conditional)
  requires: Transporter, LysE family
L-Lysine [outside] + H+ [outside] <=> L-Lysine [inside] + H+ [inside] (rxn09674; conditional)
  requires: Lysine-specific permease
Isopentenyldiphosphate + Geranylgeranyl diphosphate => PPi + pendp (rxn05287; conditional)
  requires: Octaprenyl diphosphate synthase (EC 2.5.1.90) OR Solanesyl diphosphate synthase (EC 2.5.1.11) OR Heptaprenyl diphosphate synthase component II (EC 2.5.1.30) OR Heptaprenyl diphosphate synthase component I (EC 2.5.1.30)
Isopentenyldiphosphate + pendp => PPi + all-trans-Hexaprenyl diphosphate (rxn03892; conditional)
  requires: Octaprenyl diphosphate synthase (EC 2.5.1.90) OR Solanesyl diphosphate synthase (EC 2.5.1.11) OR Heptaprenyl diphosphate synthase component II (EC 2.5.1.30) OR Heptaprenyl diphosphate synthase component I (EC 2.5.1.30)
Isopentenyldiphosphate + all-trans-Hexaprenyl diphosphate => PPi + all-trans-Heptaprenyl diphosphate (rxn03891; conditional)
  requires: Octaprenyl diphosphate synthase (EC 2.5.1.90) OR Solanesyl diphosphate synthase (EC 2.5.1.11) OR (Heptaprenyl diphosphate synthase component I (EC 2.5.1.30) AND Heptaprenyl diphosphate synthase component II (EC 2.5.1.30))
NADH + 2-C-methyl-D-erythritol2-4-cyclodiphosphate => H2O + NAD + 1-Hydroxy-2-methyl-2-butenyl 4-diphosphate (rxn05293; conditional)
  requires: 1-hydroxy-2-methyl-2-(E)-butenyl 4-diphosphate synthase (EC 1.17.7.1)
2-Methylbutyryl-CoA + ACP <=> CoA + H+ + 2-methylbutyryl-ACP (rxn05358; conditional)
  requires: Malonyl CoA-acyl carrier protein transacylase (EC 2.3.1.39)
Malonyl-acyl-carrierprotein- + 2-methylbutyryl-ACP => CO2 + ACP + 4-methyl-3-oxo-hexanoyl-ACP (rxn05359; conditional)
  requires: 3-oxoacyl-[acyl-carrier-protein] synthase, KASII (EC 2.3.1.41) AND 3-oxoacyl-[acyl-carrier-protein] synthase, KASIII (EC 2.3.1.41)
NADPH + H+ + 4-methyl-3-oxo-hexanoyl-ACP <=> NADP + 4-methyl-3-hydroxy-hexanoyl-ACP (rxn05360; conditional)
  requires: 3-oxoacyl-[acyl-carrier protein] reductase (EC 1.1.1.100)
Malonyl-acyl-carrierprotein- + 4-methyl-hexanoyl-ACP => CO2 + ACP + 6-methyl-3-oxo-octanoyl-ACP (rxn05363; conditional)
  requires: 3-oxoacyl-[acyl-carrier-protein] synthase, KASII (EC 2.3.1.41) AND 3-oxoacyl-[acyl-carrier-protein] synthase, KASIII (EC 2.3.1.41)
NADPH + H+ + 6-methyl-3-oxo-octanoyl-ACP <=> NADP + 6-methyl-3-hydroxy-octanoyl-ACP (rxn05364; conditional)
  requires: 3-oxoacyl-[acyl-carrier protein] reductase (EC 1.1.1.100)
Malonyl-acyl-carrierprotein- + 6-methyl-octanoyl-ACP => CO2 + ACP + 8-methyl-3-oxo-decanoyl-ACP (rxn05367; conditional)
  requires: 3-oxoacyl-[acyl-carrier-protein] synthase, KASII (EC 2.3.1.41) AND 3-oxoacyl-[acyl-carrier-protein] synthase, KASIII (EC 2.3.1.41)
NADPH + H+ + 8-methyl-3-oxo-decanoyl-ACP <=> NADP + 8-methyl-3-hydroxy-decanoyl-ACP (rxn05368; conditional)
  requires: 3-oxoacyl-[acyl-carrier protein] reductase (EC 1.1.1.100)
Malonyl-acyl-carrierprotein- + 8-methyl-decanoyl-ACP => CO2 + ACP + 10-methyl-3-oxo-dodecanoyl-ACP (rxn05371; conditional)
  requires: 3-oxoacyl-[acyl-carrier-protein] synthase, KASII (EC 2.3.1.41) AND 3-oxoacyl-[acyl-carrier-protein] synthase, KASIII (EC 2.3.1.41)
NADPH + H+ + 10-methyl-3-oxo-dodecanoyl-ACP <=> NADP + 10-methyl-3-hydroxy-dodecanoyl-ACP (rxn05372; conditional)
  requires: 3-oxoacyl-[acyl-carrier protein] reductase (EC 1.1.1.100)
Malonyl-acyl-carrierprotein- + 10-methyl-dodecanoyl-ACP => CO2 + ACP + 12-methyl-3-oxo-tetra-decanoyl-ACP (rxn05375; conditional)
  requires: 3-oxoacyl-[acyl-carrier-protein] synthase, KASII (EC 2.3.1.41) AND 3-oxoacyl-[acyl-carrier-protein] synthase, KASIII (EC 2.3.1.41)
NADPH + H+ + 12-methyl-3-oxo-tetra-decanoyl-ACP <=> NADP + 12-methyl-3-hydroxy-tetra-decanoyl-ACP (rxn05376; conditional)
  requires: 3-oxoacyl-[acyl-carrier protein] reductase (EC 1.1.1.100)
Malonyl-acyl-carrierprotein- + 12-methyl-tetra-decanoyl-ACP => CO2 + ACP + 14-methyl-3-oxo-hexa-decanoyl-ACP (rxn05379; conditional)
  requires: 3-oxoacyl-[acyl-carrier-protein] synthase, KASII (EC 2.3.1.41) AND 3-oxoacyl-[acyl-carrier-protein] synthase, KASIII (EC 2.3.1.41)
NADPH + H+ + 14-methyl-3-oxo-hexa-decanoyl-ACP <=> NADP + 14-methyl-3-hydroxy-hexa-decanoyl-ACP (rxn05380; conditional)
  requires: 3-oxoacyl-[acyl-carrier protein] reductase (EC 1.1.1.100)
Isovaleryl-CoA + ACP <=> CoA + H+ + isovaleryl-ACP (rxn05383; conditional)
  requires: Malonyl CoA-acyl carrier protein transacylase (EC 2.3.1.39)
Malonyl-acyl-carrierprotein- + isovaleryl-ACP => CO2 + ACP + 5-methyl-3-oxo-hexanoyl-ACP (rxn05384; conditional)
  requires: 3-oxoacyl-[acyl-carrier-protein] synthase, KASII (EC 2.3.1.41) AND 3-oxoacyl-[acyl-carrier-protein] synthase, KASIII (EC 2.3.1.41)
NADPH + H+ + 5-methyl-3-oxo-hexanoyl-ACP <=> NADP + 5-methyl-3-hydroxy-hexanoyl-ACP (rxn05385; conditional)
  requires: 3-oxoacyl-[acyl-carrier protein] reductase (EC 1.1.1.100)
Malonyl-acyl-carrierprotein- + 5-methyl-hexanoyl-ACP => CO2 + ACP + 7-methyl-3-oxo-octanoyl-ACP (rxn05388; conditional)
  requires: 3-oxoacyl-[acyl-carrier-protein] synthase, KASII (EC 2.3.1.41) AND 3-oxoacyl-[acyl-carrier-protein] synthase, KASIII (EC 2.3.1.41)
NADPH + H+ + 7-methyl-3-oxo-octanoyl-ACP <=> NADP + 7-methyl-3-hydroxy-octanoyl-ACP (rxn05389; conditional)
  requires: 3-oxoacyl-[acyl-carrier protein] reductase (EC 1.1.1.100)
Malonyl-acyl-carrierprotein- + 7-methyl-octanoyl-ACP => CO2 + ACP + 9-methyl-3-oxo-decanoyl-ACP (rxn05392; conditional)
  requires: 3-oxoacyl-[acyl-carrier-protein] synthase, KASII (EC 2.3.1.41) AND 3-oxoacyl-[acyl-carrier-protein] synthase, KASIII (EC 2.3.1.41)
NADPH + H+ + 9-methyl-3-oxo-decanoyl-ACP <=> NADP + 9-methyl-3-hydroxy-decanoyl-ACP (rxn05393; conditional)
  requires: 3-oxoacyl-[acyl-carrier protein] reductase (EC 1.1.1.100)
Malonyl-acyl-carrierprotein- + 9-methyl-decanoyl-ACP => CO2 + ACP + 11-methyl-3-oxo-dodecanoyl-ACP (rxn05396; conditional)
  requires: 3-oxoacyl-[acyl-carrier-protein] synthase, KASII (EC 2.3.1.41) AND 3-oxoacyl-[acyl-carrier-protein] synthase, KASIII (EC 2.3.1.41)
NADPH + H+ + 11-methyl-3-oxo-dodecanoyl-ACP <=> NADP + 11-methyl-3-hydroxy-dodecanoyl-ACP (rxn05397; conditional)
  requires: 3-oxoacyl-[acyl-carrier protein] reductase (EC 1.1.1.100)
Malonyl-acyl-carrierprotein- + 11-methyl-dodecanoyl-ACP => CO2 + ACP + 13-methyl-3-oxo-tetra-decanoyl-ACP (rxn05400; conditional)
  requires: 3-oxoacyl-[acyl-carrier-protein] synthase, KASII (EC 2.3.1.41) AND 3-oxoacyl-[acyl-carrier-protein] synthase, KASIII (EC 2.3.1.41)
NADPH + H+ + 13-methyl-3-oxo-tetra-decanoyl-ACP <=> NADP + 13-methyl-3-hydroxy-tetra-decanoyl-ACP (rxn05401; conditional)
  requires: 3-oxoacyl-[acyl-carrier protein] reductase (EC 1.1.1.100)
Malonyl-acyl-carrierprotein- + 13-methyl-tetra-decanoyl-ACP => CO2 + ACP + 15-methyl-3-oxo-hexa-decanoyl-ACP (rxn05404; conditional)
  requires: 3-oxoacyl-[acyl-carrier-protein] synthase, KASII (EC 2.3.1.41) AND 3-oxoacyl-[acyl-carrier-protein] synthase, KASIII (EC 2.3.1.41)
NADPH + H+ + 15-methyl-3-oxo-hexa-decanoyl-ACP <=> NADP + 15-methyl-3-hydroxy-hexa-decanoyl-ACP (rxn05405; conditional)
  requires: 3-oxoacyl-[acyl-carrier protein] reductase (EC 1.1.1.100)
Isobutyryl-CoA + ACP <=> CoA + H+ + isobutyryl-ACP (rxn05408; conditional)
  requires: Malonyl CoA-acyl carrier protein transacylase (EC 2.3.1.39)
Malonyl-acyl-carrierprotein- + isobutyryl-ACP => CO2 + ACP + 4-methyl-3-oxo-pentanoyl-ACP (rxn05409; conditional)
  requires: 3-oxoacyl-[acyl-carrier-protein] synthase, KASII (EC 2.3.1.41) AND 3-oxoacyl-[acyl-carrier-protein] synthase, KASIII (EC 2.3.1.41)
NADPH + H+ + 4-methyl-3-oxo-pentanoyl-ACP <=> NADP + 4-methyl-3-hydroxy-pentanoyl-ACP (rxn05410; conditional)
  requires: 3-oxoacyl-[acyl-carrier protein] reductase (EC 1.1.1.100)
Malonyl-acyl-carrierprotein- + 4-methyl-pentanoyl-ACP => CO2 + ACP + 6-methyl-3-oxo-heptanoyl-ACP (rxn05413; conditional)
  requires: 3-oxoacyl-[acyl-carrier-protein] synthase, KASII (EC 2.3.1.41) AND 3-oxoacyl-[acyl-carrier-protein] synthase, KASIII (EC 2.3.1.41)
NADPH + H+ + 6-methyl-3-oxo-heptanoyl-ACP <=> NADP + 6-methyl-3-hydroxy-heptanoyl-ACP (rxn05414; conditional)
  requires: 3-oxoacyl-[acyl-carrier protein] reductase (EC 1.1.1.100)
Malonyl-acyl-carrierprotein- + 6-methyl-heptanoyl-ACP => CO2 + ACP + 8-methyl-3-oxo-nonanoyl-ACP (rxn05417; conditional)
  requires: 3-oxoacyl-[acyl-carrier-protein] synthase, KASII (EC 2.3.1.41) AND 3-oxoacyl-[acyl-carrier-protein] synthase, KASIII (EC 2.3.1.41)
NADPH + H+ + 8-methyl-3-oxo-nonanoyl-ACP <=> NADP + 8-methyl-3-hydroxy-nonanoyl-ACP (rxn05418; conditional)
  requires: 3-oxoacyl-[acyl-carrier protein] reductase (EC 1.1.1.100)
Malonyl-acyl-carrierprotein- + 8-methyl-nonanoyl-ACP => CO2 + ACP + 10-methyl-3-oxo-undecanoyl-ACP (rxn05421; conditional)
  requires: 3-oxoacyl-[acyl-carrier-protein] synthase, KASII (EC 2.3.1.41) AND 3-oxoacyl-[acyl-carrier-protein] synthase, KASIII (EC 2.3.1.41)
NADPH + H+ + 10-methyl-3-oxo-undecanoyl-ACP <=> NADP + 10-methyl-3-hydroxy-undecanoyl-ACP (rxn05422; conditional)
  requires: 3-oxoacyl-[acyl-carrier protein] reductase (EC 1.1.1.100)
Malonyl-acyl-carrierprotein- + 10-methyl-undecanoyl-ACP => CO2 + ACP + 12-methyl-3-oxo-tridecanoyl-ACP (rxn05425; conditional)
  requires: 3-oxoacyl-[acyl-carrier-protein] synthase, KASII (EC 2.3.1.41) AND 3-oxoacyl-[acyl-carrier-protein] synthase, KASIII (EC 2.3.1.41)
NADPH + H+ + 12-methyl-3-oxo-tridecanoyl-ACP <=> NADP + 12-methyl-3-hydroxy-tridecanoyl-ACP (rxn05426; conditional)
  requires: 3-oxoacyl-[acyl-carrier protein] reductase (EC 1.1.1.100)
Malonyl-acyl-carrierprotein- + 12-methyl-tridecanoyl-ACP => CO2 + ACP + 14-methyl-3-oxo-pentadecanoyl-ACP (rxn05429; conditional)
  requires: 3-oxoacyl-[acyl-carrier-protein] synthase, KASII (EC 2.3.1.41) AND 3-oxoacyl-[acyl-carrier-protein] synthase, KASIII (EC 2.3.1.41)
NADPH + H+ + 14-methyl-3-oxo-pentadecanoyl-ACP <=> NADP + 14-methyl-3-hydroxy-pentadecanoyl-ACP (rxn05430; conditional)
  requires: 3-oxoacyl-[acyl-carrier protein] reductase (EC 1.1.1.100)
CoA + 2 H+ + 12-methyl-tetra-decanoyl-ACP <=> fa4coa + ACP (rxn05451; conditional)
  requires: Malonyl CoA-acyl carrier protein transacylase (EC 2.3.1.39)
fa4coa + 1-anteisopentadecanoyl-sn-glycerol 3-phosphate => CoA + H+ + 1,2-dianteisopentadecanoyl-sn-glycerol 3-phosphate (rxn10218; conditional)
  requires: 1-acyl-sn-glycerol-3-phosphate acyltransferase (EC 2.3.1.51)
CTP + 1,2-dianteisopentadecanoyl-sn-glycerol 3-phosphate <=> PPi + CDP-1,2-dianteisopentadecanoylglycerol (rxn10224; conditional)
  requires: Phosphatidate cytidylyltransferase (EC 2.7.7.41)
L-Serine + CDP-1,2-dianteisopentadecanoylglycerol => CMP + 2 H+ + Dianteisopentadecanoylphosphatidylserine (rxn10230; conditional)
  requires: CDP-diacylglycerol--serine O-phosphatidyltransferase (EC 2.7.8.8)
CoA + 2 H+ + 14-methyl-hexa-decanoyl-ACP <=> fa12coa + ACP (rxn05452; conditional)
  requires: Malonyl CoA-acyl carrier protein transacylase (EC 2.3.1.39)
fa12coa + 1-anteisoheptadecanoyl-sn-glycerol 3-phosphate => CoA + H+ + 1,2-dianteisoheptadecanoyl-sn-glycerol 3-phosphate (rxn10215; conditional)
  requires: 1-acyl-sn-glycerol-3-phosphate acyltransferase (EC 2.3.1.51)
CTP + 1,2-dianteisoheptadecanoyl-sn-glycerol 3-phosphate <=> PPi + CDP-1,2-dianteisoheptadecanoylglycerol (rxn10221; conditional)
  requires: Phosphatidate cytidylyltransferase (EC 2.7.7.41)
L-Serine + CDP-1,2-dianteisoheptadecanoylglycerol => CMP + 2 H+ + Dianteisoheptadecanoylphosphatidylserine (rxn10227; conditional)
  requires: CDP-diacylglycerol--serine O-phosphatidyltransferase (EC 2.7.8.8)
CoA + 2 H+ + 13-methyl-tetra-decanoyl-ACP <=> fa3coa + ACP (rxn05453; conditional)
  requires: Malonyl CoA-acyl carrier protein transacylase (EC 2.3.1.39)
fa3coa + 1-isopentadecanoyl-sn-glycerol 3-phosphate => CoA + H+ + 1,2-diisopentadecanoyl-sn-glycerol 3-phosphate (rxn10217; conditional)
  requires: 1-acyl-sn-glycerol-3-phosphate acyltransferase (EC 2.3.1.51)
CTP + 1,2-diisopentadecanoyl-sn-glycerol 3-phosphate <=> PPi + CDP-1,2-diisopentadecanoylglycerol (rxn10223; conditional)
  requires: Phosphatidate cytidylyltransferase (EC 2.7.7.41)
L-Serine + CDP-1,2-diisopentadecanoylglycerol => CMP + 2 H+ + Diisopentadecanoylphosphatidylserine (rxn10229; conditional)
  requires: CDP-diacylglycerol--serine O-phosphatidyltransferase (EC 2.7.8.8)
CoA + 2 H+ + 15-methyl-hexa-decanoyl-ACP <=> fa11coa + ACP (rxn05454; conditional)
  requires: Malonyl CoA-acyl carrier protein transacylase (EC 2.3.1.39)
fa11coa + 1-isoheptadecanoyl-sn-glycerol 3-phosphate => CoA + H+ + 1,2-diisoheptadecanoyl-sn-glycerol 3-phosphate (rxn10214; conditional)
  requires: 1-acyl-sn-glycerol-3-phosphate acyltransferase (EC 2.3.1.51)
CTP + 1,2-diisoheptadecanoyl-sn-glycerol 3-phosphate <=> PPi + CDP-1,2-diisoheptadecanoylglycerol (rxn10220; conditional)
  requires: Phosphatidate cytidylyltransferase (EC 2.7.7.41)
L-Serine + CDP-1,2-diisoheptadecanoylglycerol => CMP + 2 H+ + Diisoheptadecanoylphosphatidylserine (rxn10226; conditional)
  requires: CDP-diacylglycerol--serine O-phosphatidyltransferase (EC 2.7.8.8)
CoA + 2 H+ + 12-methyl-tridecanoyl-ACP <=> fa1coa + ACP (rxn05455; conditional)
  requires: Malonyl CoA-acyl carrier protein transacylase (EC 2.3.1.39)
fa1coa + 1-isotetradecanoyl-sn-glycerol 3-phosphate => CoA + H+ + 1,2-diisotetradecanoyl-sn-glycerol 3-phosphate (rxn10216; conditional)
  requires: 1-acyl-sn-glycerol-3-phosphate acyltransferase (EC 2.3.1.51)
CTP + 1,2-diisotetradecanoyl-sn-glycerol 3-phosphate <=> PPi + CDP-1,2-diisotetradecanoylglycerol (rxn10222; conditional)
  requires: Phosphatidate cytidylyltransferase (EC 2.7.7.41)
L-Serine + CDP-1,2-diisotetradecanoylglycerol => CMP + 2 H+ + Diisotetradecanoylphosphatidylserine (rxn10228; conditional)
  requires: CDP-diacylglycerol--serine O-phosphatidyltransferase (EC 2.7.8.8)
CoA + 2 H+ + 14-methyl-pentadecanoyl-ACP <=> fa6coa + ACP (rxn05456; conditional)
  requires: Malonyl CoA-acyl carrier protein transacylase (EC 2.3.1.39)
fa6coa + 1-isohexadecanoyl-sn-glycerol 3-phosphate => CoA + H+ + 1,2-diisohexadecanoyl-sn-glycerol 3-phosphate (rxn10219; conditional)
  requires: 1-acyl-sn-glycerol-3-phosphate acyltransferase (EC 2.3.1.51)
CTP + 1,2-diisohexadecanoyl-sn-glycerol 3-phosphate <=> PPi + CDP-1,2-diisohexadecanoylglycerol (rxn10225; conditional)
  requires: Phosphatidate cytidylyltransferase (EC 2.7.7.41)
L-Serine + CDP-1,2-diisohexadecanoylglycerol => CMP + 2 H+ + Diisohexadecanoylphosphatidylserine (rxn10231; conditional)
  requires: CDP-diacylglycerol--serine O-phosphatidyltransferase (EC 2.7.8.8)
CoA + Myristoyl-ACP <=> Myristoyl-CoA + ACP (rxn05457; conditional)
  requires: Malonyl CoA-acyl carrier protein transacylase (EC 2.3.1.39)
H+ + Myristoyl-CoA + 1-tetradecanoyl-sn-glycerol 3-phosphate => CoA + 1,2-ditetradecanoyl-sn-glycerol 3-phosphate (rxn10212; conditional)
  requires: 1-acyl-sn-glycerol-3-phosphate acyltransferase (EC 2.3.1.51)
CTP + 1,2-ditetradecanoyl-sn-glycerol 3-phosphate <=> PPi + CDP-1,2-ditetradecanoylglycerol (rxn08307; conditional)
  requires: Phosphatidate cytidylyltransferase (EC 2.7.7.41)
Glycerol-3-phosphate + CDP-1,2-ditetradecanoylglycerol <=> CMP + Phosphatidylglycerophosphate ditetradecanoyl (rxn09109; conditional)
  requires: CDP-diacylglycerol--glycerol-3-phosphate 3-phosphatidyltransferase (EC 2.7.8.5)
CoA + H+ + Octodecanoyl-ACP <=> strcoa + ACP (rxn05459; conditional)
  requires: Malonyl CoA-acyl carrier protein transacylase (EC 2.3.1.39)
H+ + strcoa + 1-octadecanoyl-sn-glycerol 3-phosphate => CoA + 1,2-dioctadecanoyl-sn-glycerol 3-phosphate (rxn10213; conditional)
  requires: 1-acyl-sn-glycerol-3-phosphate acyltransferase (EC 2.3.1.51)
CTP + 1,2-dioctadecanoyl-sn-glycerol 3-phosphate <=> PPi + CDP-1,2-dioctadecanoylglycerol (rxn08311; conditional)
  requires: Phosphatidate cytidylyltransferase (EC 2.7.7.41)
Glycerol-3-phosphate + CDP-1,2-dioctadecanoylglycerol <=> CMP + Phosphatidylglycerophosphate dioctadecanoyl (rxn09113; conditional)
  requires: CDP-diacylglycerol--glycerol-3-phosphate 3-phosphatidyltransferase (EC 2.7.8.5)
hexadecanoyl-acp + Malonyl-acyl-carrierprotein- => CO2 + ACP + 3-Oxooctodecanoyl-ACP (rxn05460; conditional)
  requires: 3-oxoacyl-[acyl-carrier-protein] synthase, KASII (EC 2.3.1.41) AND 3-oxoacyl-[acyl-carrier-protein] synthase, KASIII (EC 2.3.1.41)
NADPH + H+ + 3-Oxooctodecanoyl-ACP <=> NADP + 3-Hydroxyoctodecanoyl-ACP (rxn05461; conditional)
  requires: 3-oxoacyl-[acyl-carrier protein] reductase (EC 1.1.1.100)
Phosphoenolpyruvate [inside] + D-Mannitol [outside] <=> Pyruvate [inside] + D-mannitol, 1-(dihydrogenphosphate) [inside] (rxn05617; conditional)
  requires: PTS system, mannitol-specific IIC component (EC 2.7.1.69) AND PTS system, mannitol-specific IIB component (EC 2.7.1.69) AND Phosphoenolpyruvate-protein phosphotransferase of PTS system (EC 2.7.3.9) AND Phosphocarrier protein of PTS system AND PTS system, mannitol-specific IIA component (EC 2.7.1.69)
Pyruvate + L-Aspartate4-semialdehyde => 2 H2O + H+ + Dihydrodipicolinate (rxn01644; conditional)
  requires: Dihydrodipicolinate synthase (EC 4.2.1.52)
H+ + Dodecanoyl-ACP + 1-dodecanoyl-sn-glycerol 3-phosphate => ACP + 1,2-didodecanoyl-sn-glycerol 3-phosphate (rxn08083; conditional)
  requires: 1-acyl-sn-glycerol-3-phosphate acyltransferase (EC 2.3.1.51)
CTP + 1,2-didodecanoyl-sn-glycerol 3-phosphate <=> PPi + CDP-1,2-didodecanoylglycerol (rxn08306; conditional)
  requires: Phosphatidate cytidylyltransferase (EC 2.7.7.41)
Glycerol-3-phosphate + CDP-1,2-didodecanoylglycerol <=> CMP + Phosphatidylglycerophosphate didodecanoyl (rxn09108; conditional)
  requires: CDP-diacylglycerol--glycerol-3-phosphate 3-phosphatidyltransferase (EC 2.7.8.5)
H+ + Myristoyl-ACP + 1-tetradecanoyl-sn-glycerol 3-phosphate => ACP + 1,2-ditetradecanoyl-sn-glycerol 3-phosphate (rxn08084; conditional)
  requires: 1-acyl-sn-glycerol-3-phosphate acyltransferase (EC 2.3.1.51)
H+ + Tetradecenoyl-ACP + 1-tetradec-7-enoyl-sn-glycerol 3-phosphate => ACP + 1,2-ditetradec-7-enoyl-sn-glycerol 3-phosphate (rxn08085; conditional)
  requires: 1-acyl-sn-glycerol-3-phosphate acyltransferase (EC 2.3.1.51)
CTP + 1,2-ditetradec-7-enoyl-sn-glycerol 3-phosphate <=> PPi + CDP-1,2-ditetradec-7-enoylglycerol (rxn08308; conditional)
  requires: Phosphatidate cytidylyltransferase (EC 2.7.7.41)
Glycerol-3-phosphate + CDP-1,2-ditetradec-7-enoylglycerol <=> CMP + Phosphatidylglycerophosphate ditetradec-7-enoyl (rxn09110; conditional)
  requires: CDP-diacylglycerol--glycerol-3-phosphate 3-phosphatidyltransferase (EC 2.7.8.5)
H+ + Palmitoyl-ACP + 1-hexadecanoyl-sn-glycerol 3-phosphate => ACP + 1,2-dihexadecanoyl-sn-glycerol 3-phosphate (rxn08086; conditional)
  requires: 1-acyl-sn-glycerol-3-phosphate acyltransferase (EC 2.3.1.51)
CTP + 1,2-dihexadecanoyl-sn-glycerol 3-phosphate <=> PPi + CDP-1,2-dihexadecanoylglycerol (rxn08309; conditional)
  requires: Phosphatidate cytidylyltransferase (EC 2.7.7.41)
Glycerol-3-phosphate + CDP-1,2-dihexadecanoylglycerol <=> CMP + Phosphatidylglycerophosphate dihexadecanoyl (rxn09111; conditional)
  requires: CDP-diacylglycerol--glycerol-3-phosphate 3-phosphatidyltransferase (EC 2.7.8.5)
H+ + Hexadecenoyl-ACP + 1-hexadec-9-enoyl-sn-glycerol 3-phosphate => ACP + 1,2-dihexadec-9-enoyl-sn-glycerol 3-phosphate (rxn08087; conditional)
  requires: 1-acyl-sn-glycerol-3-phosphate acyltransferase (EC 2.3.1.51)
CTP + 1,2-dihexadec-9-enoyl-sn-glycerol 3-phosphate <=> PPi + CDP-1,2-dihexadec-9-enoylglycerol (rxn08310; conditional)
  requires: Phosphatidate cytidylyltransferase (EC 2.7.7.41)
Glycerol-3-phosphate + CDP-1,2-dihexadec-9-enoylglycerol <=> CMP + Phosphatidylglycerophosphate dihexadec-9-enoyl (rxn09112; conditional)
  requires: CDP-diacylglycerol--glycerol-3-phosphate 3-phosphatidyltransferase (EC 2.7.8.5)
2 H+ + Octadecanoyl-ACP + 1-octadecanoyl-sn-glycerol 3-phosphate => ACP + 1,2-dioctadecanoyl-sn-glycerol 3-phosphate (rxn08088; conditional)
  requires: 1-acyl-sn-glycerol-3-phosphate acyltransferase (EC 2.3.1.51)
H+ + Octadecenoyl-ACP + 1-octadec-11-enoyl-sn-glycerol 3-phosphate => ACP + 1,2-dioctadec-11-enoyl-sn-glycerol 3-phosphate (rxn08089; conditional)
  requires: 1-acyl-sn-glycerol-3-phosphate acyltransferase (EC 2.3.1.51)
CTP + 1,2-dioctadec-11-enoyl-sn-glycerol 3-phosphate <=> PPi + CDP-1,2-dioctadec-11-enoylglycerol (rxn08312; conditional)
  requires: Phosphatidate cytidylyltransferase (EC 2.7.7.41)
Glycerol-3-phosphate + CDP-1,2-dioctadec-11-enoylglycerol <=> CMP + Phosphatidylglycerophosphate dioctadec-11-enoyl (rxn09114; conditional)
  requires: CDP-diacylglycerol--glycerol-3-phosphate 3-phosphatidyltransferase (EC 2.7.8.5)
ADP-L-glycero-D-manno-heptose + heptosyl-kdo2-lipidA <=> ADP + H+ + heptosyl-heptosyl-kdo2-lipidA (rxn08711; conditional)
  requires: ADP-heptose--lipooligosaccharide heptosyltransferase II (EC 2.4.1.-)
Acetyl-CoA + dTDP-4-amino-4,6-dideoxy-D-glucose => CoA + H+ + dTDP-4-acetamido-4,6-dideoxy-D-galactose (rxn09289; conditional)
  requires: Lipopolysaccharide biosynthesis protein RffC
H2O2 + trdrd => 2 H2O + trdox (rxn09296; conditional)
  requires: Thioredoxin
dATP + GMP <=> GDP + dADP (rxn09562; conditional)
  requires: Guanylate kinase (EC 2.7.4.8)
3 H2O + Arabinan => 3 L-Arabinose (rxn09988; conditional)
  requires: Alpha-N-arabinofuranosidase (EC 3.2.1.55) OR Alpha-N-arabinofuranosidase 2 (EC 3.2.1.55)
H2O [inside] + ATP [inside] + L-Arabinose [outside] => ADP [inside] + Phosphate [inside] + H+ [inside] + L-Arabinose [inside] (rxn05173; conditional)
  requires: (Multiple sugar ABC transporter, substrate-binding protein AND Multiple sugar ABC transporter, membrane-spanning permease protein MsmF AND Multiple sugar ABC transporter, membrane-spanning permease protein MsmG) OR Multiple sugar ABC transporter, ATP-binding protein OR L-arabinose-binding periplasmic protein precursor AraF (TC 3.A.1.2.2) OR L-arabinose transport ATP-binding protein AraG (TC 3.A.1.2.2) OR (Alpha-arabinosides ABC transport system, permease protein AraN AND Alpha-arabinosides ABC transport system, permease protein 1 AND Alpha-arabinosides ABC transport system, permease protein 2) OR L-arabinose transport system permease protein (TC 3.A.1.2.2)
H+ [outside] + L-Arabinose [outside] <=> H+ [inside] + L-Arabinose [inside] (rxn05500; conditional)
  requires: Arabinose-proton symporter
H2O + AIR <=> 0.5 O2 + Phosphate + H+ + Glycolaldehyde + Toxopyrimidine (rxn09997; conditional)
  requires: Hydroxymethylpyrimidine phosphate synthase ThiC
AMP + Triphosphate <=> ADP + PPi (rxn10052; conditional)
  requires: Adenylate kinase (EC 2.7.4.3)
NAD + TTP <=> NADP + H+ + dTDP (rxn10060; conditional)
  requires: NAD kinase (EC 2.7.1.23)
Prenol-45n teichoic acid-glucose substituted + Peptidoglycan polymer (n-1 subunits) <=> H+ + Undecaprenylphosphate + glycerol teichoic acid (n=45), linked, glucose substituted (rxn10195; conditional)
  requires: Teichoic acid export ATP-binding protein TagH (EC 3.6.3.40) AND Teichoic acid translocation permease protein TagG
UDP-N-acetylglucosamine + Undecaprenylphosphate <=> UMP + Undecaprenyl diphospho N-acetyl-glucosamine (rxn08040; conditional)
  requires: Undecaprenyl-phosphate N-acetylglucosaminyl 1-phosphate transferase (EC 2.7.8.-)
UDP-N-acetyl-D-mannosamine + Undecaprenyl diphospho N-acetyl-glucosamine <=> UDP + H+ + N-Acetyl-beta-D-mannosaminyl-1,4-N-acetyl-D- glucosaminyldiphosphoundecaprenol (rxn03852; conditional)
  requires: N-acetylmannosaminyltransferase (EC 2.4.1.187)
45 CDPglycerol + N-Acetyl-beta-D-mannosaminyl-1,4-N-acetyl-D- glucosaminyldiphosphoundecaprenol <=> 45 CMP + 45 H+ + Prenol-45n teichoic acid (rxn10192; conditional)
  requires: CDP-glycerol:poly(glycerophosphate) glycerophosphotransferase (EC 2.7.8.12) AND CDP-glycerol: N-acetyl-beta-D-mannosaminyl-1,4-N-acetyl-D-glucosaminyldiphosphoundecaprenyl glycerophosphotransferase
Prenol-45n teichoic acid + Peptidoglycan polymer (n-1 subunits) <=> H+ + Undecaprenylphosphate + glycerol teichoic acid (n=45), linked, unsubstituted (rxn10194; conditional)
  requires: Teichoic acid export ATP-binding protein TagH (EC 3.6.3.40) AND Teichoic acid translocation permease protein TagG
Prenol-45n teichoic acid-alanine substituted + Peptidoglycan polymer (n-1 subunits) <=> H+ + Undecaprenylphosphate + glycerol teichoic acid (n=45), linked, D-ala substituted (rxn10196; conditional)
  requires: Teichoic acid export ATP-binding protein TagH (EC 3.6.3.40) AND Teichoic acid translocation permease protein TagG
Palmitoyl-CoA + 1-hexadecanoyl-sn-glycerol 3-phosphate => CoA + 1,2-dihexadecanoyl-sn-glycerol 3-phosphate (rxn10211; conditional)
  requires: 1-acyl-sn-glycerol-3-phosphate acyltransferase (EC 2.3.1.51)
24 CDPglycerol + Diglucosyl-1,2 dipalmitoylglycerol <=> 24 CMP + 24 H+ + Palmitoyllipoteichoic acid (n=24), linked, unsubstituted (rxn10289; conditional)
  requires: CDP-glycerol:poly(glycerophosphate) glycerophosphotransferase (EC 2.7.8.12)
24 UDP-N-acetylglucosamine + Palmitoyllipoteichoic acid (n=24), linked, unsubstituted <=> 24 UDP + 24 H+ + Palmitoyllipoteichoic acid (n=24), linked, N-acetyl-D-glucosamine (rxn10307; conditional)
  requires: Undecaprenyl-phosphate N-acetylglucosaminyl 1-phosphate transferase (EC 2.7.8.-)
24 CDPglycerol + Diglucosyl-1,2 dimyristoylglycerol <=> 24 CMP + 24 H+ + Myristoyllipoteichoic acid (n=24), linked, unsubstituted (rxn10290; conditional)
  requires: CDP-glycerol:poly(glycerophosphate) glycerophosphotransferase (EC 2.7.8.12)
24 UDP-N-acetylglucosamine + Myristoyllipoteichoic acid (n=24), linked, unsubstituted <=> 24 UDP + 24 H+ + Myristoyllipoteichoic acid (n=24), linked, N-acetyl-D-glucosamine (rxn10308; conditional)
  requires: Undecaprenyl-phosphate N-acetylglucosaminyl 1-phosphate transferase (EC 2.7.8.-)
24 CDPglycerol + Diglucosyl-1,2 distearoylglycerol <=> 24 CMP + 24 H+ + Stearoyllipoteichoic acid (n=24), linked, unsubstituted (rxn10291; conditional)
  requires: CDP-glycerol:poly(glycerophosphate) glycerophosphotransferase (EC 2.7.8.12)
24 UDP-N-acetylglucosamine + Stearoyllipoteichoic acid (n=24), linked, unsubstituted <=> 24 UDP + 24 H+ + Stearoyllipoteichoic acid (n=24), linked, N-acetyl-D-glucosamine (rxn10309; conditional)
  requires: Undecaprenyl-phosphate N-acetylglucosaminyl 1-phosphate transferase (EC 2.7.8.-)
24 CDPglycerol + Diglucosyl-1,2 diisoheptadecanoylglycerol <=> 24 CMP + 24 H+ + Isoheptadecanoyllipoteichoic acid (n=24), linked, unsubstituted (rxn10292; conditional)
  requires: CDP-glycerol:poly(glycerophosphate) glycerophosphotransferase (EC 2.7.8.12)
24 UDP-N-acetylglucosamine + Isoheptadecanoyllipoteichoic acid (n=24), linked, unsubstituted <=> 24 UDP + 24 H+ + Isoheptadecanoyllipoteichoic acid (n=24), linked, N-acetyl-D-glucosamine (rxn10310; conditional)
  requires: Undecaprenyl-phosphate N-acetylglucosaminyl 1-phosphate transferase (EC 2.7.8.-)
24 CDPglycerol + Diglucosyl-1,2 dianteisoheptadecanoylglycerol <=> 24 CMP + 24 H+ + Anteisoheptadecanoyllipoteichoic acid (n=24), linked, unsubstituted (rxn10293; conditional)
  requires: CDP-glycerol:poly(glycerophosphate) glycerophosphotransferase (EC 2.7.8.12)
24 UDP-N-acetylglucosamine + Anteisoheptadecanoyllipoteichoic acid (n=24), linked, unsubstituted <=> 24 UDP + 24 H+ + Anteisoheptadecanoyllipoteichoic acid (n=24), linked, N-acetyl-D-glucosamine (rxn10311; conditional)
  requires: Undecaprenyl-phosphate N-acetylglucosaminyl 1-phosphate transferase (EC 2.7.8.-)
24 CDPglycerol + Diglucosyl-1,2 diisotetradecanoylglycerol <=> 24 CMP + 24 H+ + Isotetradecanoyllipoteichoic acid (n=24), linked, unsubstituted (rxn10294; conditional)
  requires: CDP-glycerol:poly(glycerophosphate) glycerophosphotransferase (EC 2.7.8.12)